Relations of Homo sapiens KHK in Comparative Toxicogenomics Database, through Pathway Commons
This database curates links between chemicals and genes. Its gene-to-gene pairs are inferred by rule, often only because both genes are linked to the same chemical, so the cited papers may not show a direct effect.

KHK catalyses a step that precedes the step catalysed by F2 [PMID 2030746, 19158351, 35288162]; GJA1 [PMID 17687502, 19158351]; IL1B [PMID 19158351]; INS [PMID 19158351]; OAS1 [PMID 15732009, 19158351]; PANX1 [PMID 19158351, 19213873].
KHK changes the state of ATP5PF [PMID 15949477, 19158351]; BCL2 [PMID 17136320, 19158351]; BID [PMID 19158351, 19464277, 23660334]; CASP3 [PMID 19158351, 19464277, 23660334, 26884717]; CCL2 [PMID 19158351]; IL2 [PMID 19158351, 22429591]; MMP2 [PMID 11929863, 17561096, 19158351]; PARP1 [PMID 19158351, 24100277]; PRNP [PMID 19158351, 19697239]; PTK2 [PMID 16124896, 17888894, 19158351, 19464277, 22440610, 22710416 and 2 more]; TP53 [PMID 17136320, 19158351, 22886373].
KHK controls consumption of ethanol [PMID 19158351].
KHK controls production of ATP [PMID 19158351]; reactive oxygen species [PMID 19158351].
KHK has its expression controlled by NOG [PMID 27188386]; TGFB1 [PMID 30165855].
KHK has its state changed by ABCC1 [PMID 12018890, 23052202, 26598702]; AQP9 [PMID 15336539, 16968895, 19100828, 23563754, 25953102, 26598702]; CSF3 [PMID 22940758, 26598702]; SLC2A1 [PMID 17064664, 26598702].
KHK is affected by (-)-epigallocatechin 3-gallate [PMID 22079256]; 17beta-estradiol [PMID 20106945, 30077407, 30165855]; 5-fluorouracil [PMID 15352031]; 7,9-dihydro-1H-purine-2,6,8(3H)-trione [PMID 30651350]; Arsenic Trioxide [PMID 26598702]; Benzo[k]fluoranthene [PMID 21635667]; Gold [PMID 36057382]; N(alpha)-methyl-L-tryptophan [PMID 31054353]; O-methyleugenol [PMID 32234424]; S-(1,2-dichlorovinyl)-L-cysteine [PMID 35811015]; aflatoxin B1 [PMID 19770486, 20106945, 22100608, 27153756, 28458013]; aristolochic acid A [PMID 33212167]; benzo[a]pyrene [PMID 19770486, 32234424]; bisphenol A [PMID 21786754, 27685785, 30816183, 30903817, 32528016, 34947998]; butanal [PMID 26079696]; cisplatin [PMID 27392435]; copper(II) sulfate [PMID 19549813]; cyclosporin A [PMID 20106945, 25562108]; cyproconazole [PMID 29995386]; dioxygen [PMID 26516004]; dorsomorphin [PMID 27188386]; doxorubicin [PMID 29803840]; enilconazole [PMID 32201337]; lipopolysaccharide [PMID 35811015]; paracetamol [PMID 21420995, 29067470, 29246445].
KHK is affected by perfluorononanoic acid [PMID 32588087]; potassium chromate [PMID 22079256]; sodium arsenite [PMID 29301061, 29361514, 34032870]; sunitinib [PMID 31533062]; thimerosal [PMID 27188386]; urethane [PMID 28818685]; valproic acid [PMID 17292431, 17963808, 23179753, 24383497, 25979313, 26272509 and 1 more].